EC 3.4.23.29: polyporopepsin

Other names: Polyporus aspartic proteinase
Class: Hydrolases (EC 3.-.-.-) > Acting on peptide bonds (peptidases) (EC 3.4.-.-) > Aspartic endopeptidases (EC 3.4.23.-)
Reaction catalysed:
- Milk clotting activity, broad specificity, but fails to cleave 15-Leu-|-Tyr-16 or 16-Tyr-|-Leu-17 of insulin B chain
Comments:
- From the basidiomycete Irpex lacteus (also known as Polyporus tulipiferae).
- Belongs to peptidase family A1.
- Formerly EC 3.4.4.17.

Swiss-Prot proteins (1 in 1 organisms):
- Irpex lacteus (Milk-white toothed polypore) (Polyporus tulipiferae): P17576
